Pathway: menaquinone biosynthesis
Organism: Cyanidium caldarium (Red alga)

Class: Quinol/quinone metabolism

Member: 1,4-dihydroxy-2-naphthoyl-CoA synthase, gene menB, UniProt Q9TM10, EC 4.1.3.36
  2-succinylbenzoyl-CoA + H(+) = 1,4-dihydroxy-2-naphthoyl-CoA + H2O [RHEA:26562]
  Cofactors: hydrogencarbonate
  Location: Plastid, chloroplast
  Function: Converts o-succinylbenzoyl-CoA (OSB-CoA) to 1,4-dihydroxy-2-naphthoyl-CoA (DHNA-CoA).
